Caption: The fatty acid ethyl ester (FAEE) biosynthesis in bacteria. The metabolic pathway of fatty acid synthesis and biodiesel is shown. Enzymes ACC: Acetyl-CoA-carboxylase. FabD: Malonyl-CoA-Synthase. FabH: Malonyl-CoA-ACP-synthase, FabG: Hydroxyacyl-ACP-synthase. FabA: Enoyl-ACP-synthase. FabI: Acyl-ACP-synthase. TesB: Thioesterase. FadD: fatty-acyl-CoA-ligase. WS: wax synthase are shown. The dotted lines represent feedback inhibition.
Paper: Enhanced Production of Fatty Acid Ethyl Ester with Engineered fabHDG Operon in Escherichia coli. Ziaur Rahman, et al. Microorganisms. 2019 Nov;7(11):552. PMC6920873, F1
Pathway figure: The fatty acid ethyl ester (FAEE) biosynthesis in bacteria
